TSLIG3B (family with sequence similarity 98, member B)
Signalling relations curated in SPIKE. Organism: Homo sapiens.

Interacts with: SGK1 (Y2H) [PMID 17145710]; PRKAB1 (Y2H) [PMID 17145710]; BCKDK (Y2H) [PMID 17145710, 17353931]